# armadillo repeat-containing protein 2
KEGG ortholog K24123
Symbol: ARMC2

[Diseases]
* Spermatogenic failure (H01282)

[Functional classification]
* KEGG Orthology (KO) > Brite Hierarchies > Protein families: signaling and cellular processes > Cilium and associated proteins
* Cilium and associated proteins > Motile cilia and associated proteins > Sperm associated proteins

[Genes in model organisms]
* Homo sapiens (human): ARMC2
* Mus musculus (house mouse): Armc2
* Drosophila melanogaster (fruit fly): X:complement(11156676..>11159760) CG32668
* Rattus norvegicus (rat): Armc2
* Danio rerio (zebrafish): armc2

[References]
* Coutton C et al. Bi-allelic Mutations in ARMC2 Lead to Severe Astheno-Teratozoospermia Due to Sperm Flagellum Malformations in Humans and Mice. Am J Hum Genet 104:331-340 (2019) doi:10.1016/j.ajhg.2018.12.013
